Curated chemical-gene interactions, Comparative Toxicogenomics Database
Organism: Rattus norvegicus

Interactions in context:
- the compound binds to and results in increased activity of ADRA1A protein (PMID 15872040)

Effects on cell and tissue processes:
- Monensin affects the reaction [the compound affects gluconeogenesis], in Kidney Tubules (PMID 6273231)
- Moxisylyte inhibits the reaction [the compound results in increased gluconeogenesis], in Kidney Cortex (PMID 6255939)
- the compound affects gluconeogenesis, in Kidney Tubules (PMID 6273231)
- the compound results in increased gluconeogenesis, in Kidney Cortex (PMID 6255939)

Compound: Oxymetazoline (MeSH D010109)
